Albuterol
Canis lupus familiaris, Comparative Toxicogenomics Database, MeSH D000420

Effects on cell and tissue processes:
- Albuterol results in increased regulation of heart rate, in Cardiovascular System (PMID 5136459)
